Relations of Homo sapiens LINC02802 in Comparative Toxicogenomics Database, through Pathway Commons

LINC02802 is affected by benzo[a]pyrene [PMID 32234424].